CDP-diacylglycerol--glycerol-3-phosphate 3-phosphatidyltransferase, mitochondrial (gene PGS1, UniProt Q2KJ28, BMDBP00078) (part 5 of 16)

Organism: Bos taurus

Pathways
Cardiolipin Biosynthesis CL(16:1(9Z)/22:5(7Z,10Z,13Z,16Z,19Z)/22:5(4Z,7Z,10Z,13Z,16Z)/18:0) (SMP0078072); Cardiolipin Biosynthesis CL(16:1(9Z)/22:5(7Z,10Z,13Z,16Z,19Z)/22:5(4Z,7Z,10Z,13Z,16Z)/18:1(11Z)) (SMP0078073); Cardiolipin Biosynthesis CL(16:1(9Z)/22:5(7Z,10Z,13Z,16Z,19Z)/22:5(4Z,7Z,10Z,13Z,16Z)/18:1(9Z)) (SMP0078074); Cardiolipin Biosynthesis CL(16:1(9Z)/22:5(7Z,10Z,13Z,16Z,19Z)/22:5(4Z,7Z,10Z,13Z,16Z)/18:2(9Z,12Z)) (SMP0078075); Cardiolipin Biosynthesis CL(16:1(9Z)/22:5(7Z,10Z,13Z,16Z,19Z)/22:5(4Z,7Z,10Z,13Z,16Z)/20:4(5Z,8Z,11Z,14Z)) (SMP0078076); Cardiolipin Biosynthesis CL(16:1(9Z)/22:5(7Z,10Z,13Z,16Z,19Z)/22:5(4Z,7Z,10Z,13Z,16Z)/22:5(4Z,7Z,10Z,13Z,16Z)) (SMP0078077); Cardiolipin Biosynthesis CL(16:1(9Z)/22:5(7Z,10Z,13Z,16Z,19Z)/22:5(4Z,7Z,10Z,13Z,16Z)/22:5(7Z,10Z,13Z,16Z,19Z)) (SMP0078078); Cardiolipin Biosynthesis CL(16:1(9Z)/22:5(7Z,10Z,13Z,16Z,19Z)/22:5(4Z,7Z,10Z,13Z,16Z)/22:6(4Z,7Z,10Z,13Z,16Z,19Z)) (SMP0078079); Cardiolipin Biosynthesis CL(16:1(9Z)/22:5(7Z,10Z,13Z,16Z,19Z)/22:5(7Z,10Z,13Z,16Z,19Z)/16:0) (SMP0078080); Cardiolipin Biosynthesis CL(16:1(9Z)/22:5(7Z,10Z,13Z,16Z,19Z)/22:5(7Z,10Z,13Z,16Z,19Z)/16:1(9Z)) (SMP0078081); Cardiolipin Biosynthesis CL(16:1(9Z)/22:5(7Z,10Z,13Z,16Z,19Z)/22:5(7Z,10Z,13Z,16Z,19Z)/18:0) (SMP0078082); Cardiolipin Biosynthesis CL(16:1(9Z)/22:5(7Z,10Z,13Z,16Z,19Z)/22:5(7Z,10Z,13Z,16Z,19Z)/18:1(11Z)) (SMP0078083); Cardiolipin Biosynthesis CL(16:1(9Z)/22:5(7Z,10Z,13Z,16Z,19Z)/22:5(7Z,10Z,13Z,16Z,19Z)/18:1(9Z)) (SMP0078084); Cardiolipin Biosynthesis CL(16:1(9Z)/22:5(7Z,10Z,13Z,16Z,19Z)/22:5(7Z,10Z,13Z,16Z,19Z)/18:2(9Z,12Z)) (SMP0078085); Cardiolipin Biosynthesis CL(16:1(9Z)/22:5(7Z,10Z,13Z,16Z,19Z)/22:5(7Z,10Z,13Z,16Z,19Z)/20:4(5Z,8Z,11Z,14Z)) (SMP0078086); Cardiolipin Biosynthesis CL(16:1(9Z)/22:5(7Z,10Z,13Z,16Z,19Z)/22:5(7Z,10Z,13Z,16Z,19Z)/22:5(4Z,7Z,10Z,13Z,16Z)) (SMP0078087); Cardiolipin Biosynthesis CL(16:1(9Z)/22:5(7Z,10Z,13Z,16Z,19Z)/22:5(7Z,10Z,13Z,16Z,19Z)/22:5(7Z,10Z,13Z,16Z,19Z)) (SMP0078088); Cardiolipin Biosynthesis CL(16:1(9Z)/22:5(7Z,10Z,13Z,16Z,19Z)/22:5(7Z,10Z,13Z,16Z,19Z)/22:6(4Z,7Z,10Z,13Z,16Z,19Z)) (SMP0078089); Cardiolipin Biosynthesis CL(16:1(9Z)/22:5(7Z,10Z,13Z,16Z,19Z)/22:6(4Z,7Z,10Z,13Z,16Z,19Z)/16:1(9Z)) (SMP0078090); Cardiolipin Biosynthesis CL(16:1(9Z)/22:5(7Z,10Z,13Z,16Z,19Z)/22:6(4Z,7Z,10Z,13Z,16Z,19Z)/22:5(4Z,7Z,10Z,13Z,16Z)) (SMP0078091); Cardiolipin Biosynthesis CL(16:1(9Z)/22:5(7Z,10Z,13Z,16Z,19Z)/22:6(4Z,7Z,10Z,13Z,16Z,19Z)/22:5(7Z,10Z,13Z,16Z,19Z)) (SMP0078092); Cardiolipin Biosynthesis CL(16:1(9Z)/22:5(7Z,10Z,13Z,16Z,19Z)/22:6(4Z,7Z,10Z,13Z,16Z,19Z)/22:6(4Z,7Z,10Z,13Z,16Z,19Z)) (SMP0078093); Cardiolipin Biosynthesis CL(16:1(9Z)/22:6(4Z,7Z,10Z,13Z,16Z,19Z)/16:1(9Z)/22:6(4Z,7Z,10Z,13Z,16Z,19Z)) (SMP0078094); Cardiolipin Biosynthesis CL(16:1(9Z)/22:6(4Z,7Z,10Z,13Z,16Z,19Z)/18:1(11Z)/16:1(9Z)) (SMP0078095); Cardiolipin Biosynthesis CL(16:1(9Z)/22:6(4Z,7Z,10Z,13Z,16Z,19Z)/18:1(11Z)/18:1(11Z)) (SMP0078096); Cardiolipin Biosynthesis CL(16:1(9Z)/22:6(4Z,7Z,10Z,13Z,16Z,19Z)/18:1(11Z)/18:1(9Z)) (SMP0078097); Cardiolipin Biosynthesis CL(16:1(9Z)/22:6(4Z,7Z,10Z,13Z,16Z,19Z)/18:1(11Z)/22:6(4Z,7Z,10Z,13Z,16Z,19Z)) (SMP0078098); Cardiolipin Biosynthesis CL(16:1(9Z)/22:6(4Z,7Z,10Z,13Z,16Z,19Z)/18:1(9Z)/16:1(9Z)) (SMP0078099); Cardiolipin Biosynthesis CL(16:1(9Z)/22:6(4Z,7Z,10Z,13Z,16Z,19Z)/18:1(9Z)/18:1(11Z)) (SMP0078100); Cardiolipin Biosynthesis CL(16:1(9Z)/22:6(4Z,7Z,10Z,13Z,16Z,19Z)/18:1(9Z)/18:1(9Z)) (SMP0078101); Cardiolipin Biosynthesis CL(16:1(9Z)/22:6(4Z,7Z,10Z,13Z,16Z,19Z)/18:1(9Z)/22:6(4Z,7Z,10Z,13Z,16Z,19Z)) (SMP0078102); Cardiolipin Biosynthesis CL(16:1(9Z)/22:6(4Z,7Z,10Z,13Z,16Z,19Z)/18:2(9Z,12Z)/16:1(9Z)) (SMP0078103); Cardiolipin Biosynthesis CL(16:1(9Z)/22:6(4Z,7Z,10Z,13Z,16Z,19Z)/18:2(9Z,12Z)/18:2(9Z,12Z)) (SMP0078104); Cardiolipin Biosynthesis CL(16:1(9Z)/22:6(4Z,7Z,10Z,13Z,16Z,19Z)/18:2(9Z,12Z)/22:6(4Z,7Z,10Z,13Z,16Z,19Z)) (SMP0078105); Cardiolipin Biosynthesis CL(16:1(9Z)/22:6(4Z,7Z,10Z,13Z,16Z,19Z)/20:4(5Z,8Z,11Z,14Z)/16:1(9Z)) (SMP0078106); Cardiolipin Biosynthesis CL(16:1(9Z)/22:6(4Z,7Z,10Z,13Z,16Z,19Z)/20:4(5Z,8Z,11Z,14Z)/20:4(5Z,8Z,11Z,14Z)) (SMP0078107); Cardiolipin Biosynthesis CL(16:1(9Z)/22:6(4Z,7Z,10Z,13Z,16Z,19Z)/20:4(5Z,8Z,11Z,14Z)/22:6(4Z,7Z,10Z,13Z,16Z,19Z)) (SMP0078108); Cardiolipin Biosynthesis CL(16:1(9Z)/22:6(4Z,7Z,10Z,13Z,16Z,19Z)/22:5(4Z,7Z,10Z,13Z,16Z)/16:1(9Z)) (SMP0078109); Cardiolipin Biosynthesis CL(16:1(9Z)/22:6(4Z,7Z,10Z,13Z,16Z,19Z)/22:5(4Z,7Z,10Z,13Z,16Z)/22:5(4Z,7Z,10Z,13Z,16Z)) (SMP0078110); Cardiolipin Biosynthesis CL(16:1(9Z)/22:6(4Z,7Z,10Z,13Z,16Z,19Z)/22:5(4Z,7Z,10Z,13Z,16Z)/22:5(7Z,10Z,13Z,16Z,19Z)) (SMP0078111); Cardiolipin Biosynthesis CL(16:1(9Z)/22:6(4Z,7Z,10Z,13Z,16Z,19Z)/22:5(4Z,7Z,10Z,13Z,16Z)/22:6(4Z,7Z,10Z,13Z,16Z,19Z)) (SMP0078112); Cardiolipin Biosynthesis CL(16:1(9Z)/22:6(4Z,7Z,10Z,13Z,16Z,19Z)/22:5(7Z,10Z,13Z,16Z,19Z)/16:1(9Z)) (SMP0078113); Cardiolipin Biosynthesis CL(16:1(9Z)/22:6(4Z,7Z,10Z,13Z,16Z,19Z)/22:5(7Z,10Z,13Z,16Z,19Z)/22:5(4Z,7Z,10Z,13Z,16Z)) (SMP0078114); Cardiolipin Biosynthesis CL(16:1(9Z)/22:6(4Z,7Z,10Z,13Z,16Z,19Z)/22:5(7Z,10Z,13Z,16Z,19Z)/22:5(7Z,10Z,13Z,16Z,19Z)) (SMP0078115); Cardiolipin Biosynthesis CL(16:1(9Z)/22:6(4Z,7Z,10Z,13Z,16Z,19Z)/22:5(7Z,10Z,13Z,16Z,19Z)/22:6(4Z,7Z,10Z,13Z,16Z,19Z)) (SMP0078116); Cardiolipin Biosynthesis CL(16:1(9Z)/22:6(4Z,7Z,10Z,13Z,16Z,19Z)/22:6(4Z,7Z,10Z,13Z,16Z,19Z)/16:0) (SMP0078117); Cardiolipin Biosynthesis CL(16:1(9Z)/22:6(4Z,7Z,10Z,13Z,16Z,19Z)/22:6(4Z,7Z,10Z,13Z,16Z,19Z)/16:1(9Z)) (SMP0078118); Cardiolipin Biosynthesis CL(16:1(9Z)/22:6(4Z,7Z,10Z,13Z,16Z,19Z)/22:6(4Z,7Z,10Z,13Z,16Z,19Z)/18:0) (SMP0078119); Cardiolipin Biosynthesis CL(16:1(9Z)/22:6(4Z,7Z,10Z,13Z,16Z,19Z)/22:6(4Z,7Z,10Z,13Z,16Z,19Z)/18:1(11Z)) (SMP0078120); Cardiolipin Biosynthesis CL(16:1(9Z)/22:6(4Z,7Z,10Z,13Z,16Z,19Z)/22:6(4Z,7Z,10Z,13Z,16Z,19Z)/18:1(9Z)) (SMP0078121); Cardiolipin Biosynthesis CL(16:1(9Z)/22:6(4Z,7Z,10Z,13Z,16Z,19Z)/22:6(4Z,7Z,10Z,13Z,16Z,19Z)/18:2(9Z,12Z)) (SMP0078122); Cardiolipin Biosynthesis CL(16:1(9Z)/22:6(4Z,7Z,10Z,13Z,16Z,19Z)/22:6(4Z,7Z,10Z,13Z,16Z,19Z)/20:4(5Z,8Z,11Z,14Z)) (SMP0078123); Cardiolipin Biosynthesis CL(16:1(9Z)/22:6(4Z,7Z,10Z,13Z,16Z,19Z)/22:6(4Z,7Z,10Z,13Z,16Z,19Z)/22:5(4Z,7Z,10Z,13Z,16Z)) (SMP0078124); Cardiolipin Biosynthesis CL(16:1(9Z)/22:6(4Z,7Z,10Z,13Z,16Z,19Z)/22:6(4Z,7Z,10Z,13Z,16Z,19Z)/22:5(7Z,10Z,13Z,16Z,19Z)) (SMP0078125); Cardiolipin Biosynthesis CL(16:1(9Z)/22:6(4Z,7Z,10Z,13Z,16Z,19Z)/22:6(4Z,7Z,10Z,13Z,16Z,19Z)/22:6(4Z,7Z,10Z,13Z,16Z,19Z)) (SMP0078126); Cardiolipin Biosynthesis CL(18:0/16:0/16:1(9Z)/16:0) (SMP0078127); Cardiolipin Biosynthesis CL(18:0/16:0/16:1(9Z)/16:1(9Z)) (SMP0078128); Cardiolipin Biosynthesis CL(18:0/16:0/16:1(9Z)/18:0) (SMP0078129); Cardiolipin Biosynthesis CL(18:0/16:0/18:0/16:0) (SMP0078130); Cardiolipin Biosynthesis CL(18:0/16:0/18:0/16:1(9Z)) (SMP0078131); Cardiolipin Biosynthesis CL(18:0/16:0/18:0/18:0) (SMP0078132); Cardiolipin Biosynthesis CL(18:0/16:0/18:0/18:1(11Z)) (SMP0078133); Cardiolipin Biosynthesis CL(18:0/16:0/18:0/18:1(9Z)) (SMP0078134); Cardiolipin Biosynthesis CL(18:0/16:0/18:0/18:2(9Z,12Z)) (SMP0078135); Cardiolipin Biosynthesis CL(18:0/16:0/18:0/20:4(5Z,8Z,11Z,14Z)) (SMP0078136); Cardiolipin Biosynthesis CL(18:0/16:0/18:0/22:5(4Z,7Z,10Z,13Z,16Z)) (SMP0078137); Cardiolipin Biosynthesis CL(18:0/16:0/18:0/22:5(7Z,10Z,13Z,16Z,19Z)) (SMP0078138); Cardiolipin Biosynthesis CL(18:0/16:0/18:0/22:6(4Z,7Z,10Z,13Z,16Z,19Z)) (SMP0078139); Cardiolipin Biosynthesis CL(18:0/16:0/18:1(11Z)/16:0) (SMP0078140); Cardiolipin Biosynthesis CL(18:0/16:0/18:1(11Z)/18:0) (SMP0078141); Cardiolipin Biosynthesis CL(18:0/16:0/18:1(11Z)/18:1(11Z)) (SMP0078142); Cardiolipin Biosynthesis CL(18:0/16:0/18:1(11Z)/18:1(9Z)) (SMP0078143); Cardiolipin Biosynthesis CL(18:0/16:0/18:1(9Z)/16:0) (SMP0078144); Cardiolipin Biosynthesis CL(18:0/16:0/18:1(9Z)/18:0) (SMP0078145); Cardiolipin Biosynthesis CL(18:0/16:0/18:1(9Z)/18:1(11Z)) (SMP0078146); Cardiolipin Biosynthesis CL(18:0/16:0/18:1(9Z)/18:1(9Z)) (SMP0078147); Cardiolipin Biosynthesis CL(18:0/16:0/18:2(9Z,12Z)/16:0) (SMP0078148); Cardiolipin Biosynthesis CL(18:0/16:0/18:2(9Z,12Z)/18:0) (SMP0078149); Cardiolipin Biosynthesis CL(18:0/16:0/18:2(9Z,12Z)/18:2(9Z,12Z)) (SMP0078150); Cardiolipin Biosynthesis CL(18:0/16:0/20:4(5Z,8Z,11Z,14Z)/16:0) (SMP0078151); Cardiolipin Biosynthesis CL(18:0/16:0/20:4(5Z,8Z,11Z,14Z)/18:0) (SMP0078152); Cardiolipin Biosynthesis CL(18:0/16:0/20:4(5Z,8Z,11Z,14Z)/20:4(5Z,8Z,11Z,14Z)) (SMP0078153); Cardiolipin Biosynthesis CL(18:0/16:0/22:5(4Z,7Z,10Z,13Z,16Z)/16:0) (SMP0078154); Cardiolipin Biosynthesis CL(18:0/16:0/22:5(4Z,7Z,10Z,13Z,16Z)/18:0) (SMP0078155); Cardiolipin Biosynthesis CL(18:0/16:0/22:5(4Z,7Z,10Z,13Z,16Z)/22:5(4Z,7Z,10Z,13Z,16Z)) (SMP0078156); Cardiolipin Biosynthesis CL(18:0/16:0/22:5(4Z,7Z,10Z,13Z,16Z)/22:5(7Z,10Z,13Z,16Z,19Z)) (SMP0078157); Cardiolipin Biosynthesis CL(18:0/16:0/22:5(7Z,10Z,13Z,16Z,19Z)/16:0) (SMP0078158); Cardiolipin Biosynthesis CL(18:0/16:0/22:5(7Z,10Z,13Z,16Z,19Z)/18:0) (SMP0078159); Cardiolipin Biosynthesis CL(18:0/16:0/22:5(7Z,10Z,13Z,16Z,19Z)/22:5(4Z,7Z,10Z,13Z,16Z)) (SMP0078160); Cardiolipin Biosynthesis CL(18:0/16:0/22:5(7Z,10Z,13Z,16Z,19Z)/22:5(7Z,10Z,13Z,16Z,19Z)) (SMP0078161); Cardiolipin Biosynthesis CL(18:0/16:0/22:6(4Z,7Z,10Z,13Z,16Z,19Z)/16:0) (SMP0078162); Cardiolipin Biosynthesis CL(18:0/16:0/22:6(4Z,7Z,10Z,13Z,16Z,19Z)/18:0) (SMP0078163); Cardiolipin Biosynthesis CL(18:0/16:0/22:6(4Z,7Z,10Z,13Z,16Z,19Z)/22:6(4Z,7Z,10Z,13Z,16Z,19Z)) (SMP0078164); Cardiolipin Biosynthesis CL(18:0/16:1(9Z)/16:1(9Z)/16:0) (SMP0078165); Cardiolipin Biosynthesis CL(18:0/16:1(9Z)/16:1(9Z)/16:1(9Z)) (SMP0078166); Cardiolipin Biosynthesis CL(18:0/16:1(9Z)/16:1(9Z)/18:0) (SMP0078167); Cardiolipin Biosynthesis CL(18:0/16:1(9Z)/16:1(9Z)/18:1(11Z)) (SMP0078168); Cardiolipin Biosynthesis CL(18:0/16:1(9Z)/16:1(9Z)/18:1(9Z)) (SMP0078169); Cardiolipin Biosynthesis CL(18:0/16:1(9Z)/16:1(9Z)/18:2(9Z,12Z)) (SMP0078170); Cardiolipin Biosynthesis CL(18:0/16:1(9Z)/16:1(9Z)/20:4(5Z,8Z,11Z,14Z)) (SMP0078171); Cardiolipin Biosynthesis CL(18:0/16:1(9Z)/16:1(9Z)/22:5(4Z,7Z,10Z,13Z,16Z)) (SMP0078172); Cardiolipin Biosynthesis CL(18:0/16:1(9Z)/16:1(9Z)/22:5(7Z,10Z,13Z,16Z,19Z)) (SMP0078173); Cardiolipin Biosynthesis CL(18:0/16:1(9Z)/16:1(9Z)/22:6(4Z,7Z,10Z,13Z,16Z,19Z)) (SMP0078174); Cardiolipin Biosynthesis CL(18:0/16:1(9Z)/18:0/16:1(9Z)) (SMP0078175); Cardiolipin Biosynthesis CL(18:0/16:1(9Z)/18:0/18:1(11Z)) (SMP0078176); Cardiolipin Biosynthesis CL(18:0/16:1(9Z)/18:0/18:1(9Z)) (SMP0078177); Cardiolipin Biosynthesis CL(18:0/16:1(9Z)/18:0/18:2(9Z,12Z)) (SMP0078178); Cardiolipin Biosynthesis CL(18:0/16:1(9Z)/18:0/20:4(5Z,8Z,11Z,14Z)) (SMP0078179); Cardiolipin Biosynthesis CL(18:0/16:1(9Z)/18:0/22:5(4Z,7Z,10Z,13Z,16Z)) (SMP0078180); Cardiolipin Biosynthesis CL(18:0/16:1(9Z)/18:0/22:5(7Z,10Z,13Z,16Z,19Z)) (SMP0078181); Cardiolipin Biosynthesis CL(18:0/16:1(9Z)/18:0/22:6(4Z,7Z,10Z,13Z,16Z,19Z)) (SMP0078182); Cardiolipin Biosynthesis CL(18:0/16:1(9Z)/18:1(11Z)/16:1(9Z)) (SMP0078183); Cardiolipin Biosynthesis CL(18:0/16:1(9Z)/18:1(11Z)/18:0) (SMP0078184); Cardiolipin Biosynthesis CL(18:0/16:1(9Z)/18:1(11Z)/18:1(11Z)) (SMP0078185); Cardiolipin Biosynthesis CL(18:0/16:1(9Z)/18:1(11Z)/18:1(9Z)) (SMP0078186); Cardiolipin Biosynthesis CL(18:0/16:1(9Z)/18:1(9Z)/16:1(9Z)) (SMP0078187); Cardiolipin Biosynthesis CL(18:0/16:1(9Z)/18:1(9Z)/18:0) (SMP0078188); Cardiolipin Biosynthesis CL(18:0/16:1(9Z)/18:1(9Z)/18:1(11Z)) (SMP0078189); Cardiolipin Biosynthesis CL(18:0/16:1(9Z)/18:1(9Z)/18:1(9Z)) (SMP0078190); Cardiolipin Biosynthesis CL(18:0/16:1(9Z)/18:2(9Z,12Z)/16:1(9Z)) (SMP0078191); Cardiolipin Biosynthesis CL(18:0/16:1(9Z)/18:2(9Z,12Z)/18:0) (SMP0078192); Cardiolipin Biosynthesis CL(18:0/16:1(9Z)/18:2(9Z,12Z)/18:2(9Z,12Z)) (SMP0078193); Cardiolipin Biosynthesis CL(18:0/16:1(9Z)/20:4(5Z,8Z,11Z,14Z)/16:1(9Z)) (SMP0078194); Cardiolipin Biosynthesis CL(18:0/16:1(9Z)/20:4(5Z,8Z,11Z,14Z)/18:0) (SMP0078195); Cardiolipin Biosynthesis CL(18:0/16:1(9Z)/20:4(5Z,8Z,11Z,14Z)/20:4(5Z,8Z,11Z,14Z)) (SMP0078196); Cardiolipin Biosynthesis CL(18:0/16:1(9Z)/22:5(4Z,7Z,10Z,13Z,16Z)/16:1(9Z)) (SMP0078197); Cardiolipin Biosynthesis CL(18:0/16:1(9Z)/22:5(4Z,7Z,10Z,13Z,16Z)/18:0) (SMP0078198); Cardiolipin Biosynthesis CL(18:0/16:1(9Z)/22:5(4Z,7Z,10Z,13Z,16Z)/22:5(4Z,7Z,10Z,13Z,16Z)) (SMP0078199); Cardiolipin Biosynthesis CL(18:0/16:1(9Z)/22:5(4Z,7Z,10Z,13Z,16Z)/22:5(7Z,10Z,13Z,16Z,19Z)) (SMP0078200); Cardiolipin Biosynthesis CL(18:0/16:1(9Z)/22:5(7Z,10Z,13Z,16Z,19Z)/16:1(9Z)) (SMP0078201); Cardiolipin Biosynthesis CL(18:0/16:1(9Z)/22:5(7Z,10Z,13Z,16Z,19Z)/18:0) (SMP0078202); Cardiolipin Biosynthesis CL(18:0/16:1(9Z)/22:5(7Z,10Z,13Z,16Z,19Z)/22:5(4Z,7Z,10Z,13Z,16Z)) (SMP0078203); Cardiolipin Biosynthesis CL(18:0/16:1(9Z)/22:5(7Z,10Z,13Z,16Z,19Z)/22:5(7Z,10Z,13Z,16Z,19Z)) (SMP0078204); Cardiolipin Biosynthesis CL(18:0/16:1(9Z)/22:6(4Z,7Z,10Z,13Z,16Z,19Z)/16:1(9Z)) (SMP0078205); Cardiolipin Biosynthesis CL(18:0/16:1(9Z)/22:6(4Z,7Z,10Z,13Z,16Z,19Z)/18:0) (SMP0078206); Cardiolipin Biosynthesis CL(18:0/16:1(9Z)/22:6(4Z,7Z,10Z,13Z,16Z,19Z)/22:6(4Z,7Z,10Z,13Z,16Z,19Z)) (SMP0078207); Cardiolipin Biosynthesis CL(18:0/18:0/16:1(9Z)/16:0) (SMP0078208); Cardiolipin Biosynthesis CL(18:0/18:0/16:1(9Z)/16:1(9Z)) (SMP0078209); Cardiolipin Biosynthesis CL(18:0/18:0/16:1(9Z)/18:0) (SMP0078210); Cardiolipin Biosynthesis CL(18:0/18:0/16:1(9Z)/18:1(11Z)) (SMP0078211); Cardiolipin Biosynthesis CL(18:0/18:0/16:1(9Z)/18:1(9Z)) (SMP0078212); Cardiolipin Biosynthesis CL(18:0/18:0/16:1(9Z)/18:2(9Z,12Z)) (SMP0078213); Cardiolipin Biosynthesis CL(18:0/18:0/16:1(9Z)/20:4(5Z,8Z,11Z,14Z)) (SMP0078214); Cardiolipin Biosynthesis CL(18:0/18:0/16:1(9Z)/22:5(4Z,7Z,10Z,13Z,16Z)) (SMP0078215); Cardiolipin Biosynthesis CL(18:0/18:0/16:1(9Z)/22:5(7Z,10Z,13Z,16Z,19Z)) (SMP0078216); Cardiolipin Biosynthesis CL(18:0/18:0/16:1(9Z)/22:6(4Z,7Z,10Z,13Z,16Z,19Z)) (SMP0078217); Cardiolipin Biosynthesis CL(18:0/18:0/18:0/16:1(9Z)) (SMP0078218); Cardiolipin Biosynthesis CL(18:0/18:0/18:0/18:0) (SMP0078219); Cardiolipin Biosynthesis CL(18:0/18:0/18:0/18:1(11Z)) (SMP0078220); Cardiolipin Biosynthesis CL(18:0/18:0/18:0/18:1(9Z)) (SMP0078221); Cardiolipin Biosynthesis CL(18:0/18:0/18:0/18:2(9Z,12Z)) (SMP0078222); Cardiolipin Biosynthesis CL(18:0/18:0/18:0/20:4(5Z,8Z,11Z,14Z)) (SMP0078223); Cardiolipin Biosynthesis CL(18:0/18:0/18:0/22:5(4Z,7Z,10Z,13Z,16Z)) (SMP0078224); Cardiolipin Biosynthesis CL(18:0/18:0/18:0/22:5(7Z,10Z,13Z,16Z,19Z)) (SMP0078225); Cardiolipin Biosynthesis CL(18:0/18:0/18:0/22:6(4Z,7Z,10Z,13Z,16Z,19Z)) (SMP0078226); Cardiolipin Biosynthesis CL(18:0/18:0/18:1(11Z)/16:0) (SMP0078227); Cardiolipin Biosynthesis CL(18:0/18:0/18:1(11Z)/16:1(9Z)) (SMP0078228); Cardiolipin Biosynthesis CL(18:0/18:0/18:1(11Z)/18:0) (SMP0078229); Cardiolipin Biosynthesis CL(18:0/18:0/18:1(11Z)/18:1(11Z)) (SMP0078230); Cardiolipin Biosynthesis CL(18:0/18:0/18:1(11Z)/18:1(9Z)) (SMP0078231); Cardiolipin Biosynthesis CL(18:0/18:0/18:1(11Z)/18:2(9Z,12Z)) (SMP0078232); Cardiolipin Biosynthesis CL(18:0/18:0/18:1(11Z)/20:4(5Z,8Z,11Z,14Z)) (SMP0078233); Cardiolipin Biosynthesis CL(18:0/18:0/18:1(11Z)/22:5(4Z,7Z,10Z,13Z,16Z)) (SMP0078234); Cardiolipin Biosynthesis CL(18:0/18:0/18:1(11Z)/22:5(7Z,10Z,13Z,16Z,19Z)) (SMP0078235); Cardiolipin Biosynthesis CL(18:0/18:0/18:1(11Z)/22:6(4Z,7Z,10Z,13Z,16Z,19Z)) (SMP0078236); Cardiolipin Biosynthesis CL(18:0/18:0/18:1(9Z)/16:0) (SMP0078237); Cardiolipin Biosynthesis CL(18:0/18:0/18:1(9Z)/16:1(9Z)) (SMP0078238); Cardiolipin Biosynthesis CL(18:0/18:0/18:1(9Z)/18:0) (SMP0078239); Cardiolipin Biosynthesis CL(18:0/18:0/18:1(9Z)/18:1(11Z)) (SMP0078240); Cardiolipin Biosynthesis CL(18:0/18:0/18:1(9Z)/18:1(9Z)) (SMP0078241); Cardiolipin Biosynthesis CL(18:0/18:0/18:1(9Z)/18:2(9Z,12Z)) (SMP0078242); Cardiolipin Biosynthesis CL(18:0/18:0/18:1(9Z)/20:4(5Z,8Z,11Z,14Z)) (SMP0078243); Cardiolipin Biosynthesis CL(18:0/18:0/18:1(9Z)/22:5(4Z,7Z,10Z,13Z,16Z)) (SMP0078244); Cardiolipin Biosynthesis CL(18:0/18:0/18:1(9Z)/22:5(7Z,10Z,13Z,16Z,19Z)) (SMP0078245); Cardiolipin Biosynthesis CL(18:0/18:0/18:1(9Z)/22:6(4Z,7Z,10Z,13Z,16Z,19Z)) (SMP0078246); Cardiolipin Biosynthesis CL(18:0/18:0/18:2(9Z,12Z)/16:0) (SMP0078247); Cardiolipin Biosynthesis CL(18:0/18:0/18:2(9Z,12Z)/16:1(9Z)) (SMP0078248); Cardiolipin Biosynthesis CL(18:0/18:0/18:2(9Z,12Z)/18:0) (SMP0078249); Cardiolipin Biosynthesis CL(18:0/18:0/18:2(9Z,12Z)/18:1(11Z)) (SMP0078250); Cardiolipin Biosynthesis CL(18:0/18:0/18:2(9Z,12Z)/18:1(9Z)) (SMP0078251); Cardiolipin Biosynthesis CL(18:0/18:0/18:2(9Z,12Z)/18:2(9Z,12Z)) (SMP0078252); Cardiolipin Biosynthesis CL(18:0/18:0/18:2(9Z,12Z)/20:4(5Z,8Z,11Z,14Z)) (SMP0078253); Cardiolipin Biosynthesis CL(18:0/18:0/18:2(9Z,12Z)/22:5(4Z,7Z,10Z,13Z,16Z)) (SMP0078254); Cardiolipin Biosynthesis CL(18:0/18:0/18:2(9Z,12Z)/22:5(7Z,10Z,13Z,16Z,19Z)) (SMP0078255); Cardiolipin Biosynthesis CL(18:0/18:0/18:2(9Z,12Z)/22:6(4Z,7Z,10Z,13Z,16Z,19Z)) (SMP0078256); Cardiolipin Biosynthesis CL(18:0/18:0/20:4(5Z,8Z,11Z,14Z)/16:0) (SMP0078257); Cardiolipin Biosynthesis CL(18:0/18:0/20:4(5Z,8Z,11Z,14Z)/16:1(9Z)) (SMP0078258); Cardiolipin Biosynthesis CL(18:0/18:0/20:4(5Z,8Z,11Z,14Z)/18:0) (SMP0078259); Cardiolipin Biosynthesis CL(18:0/18:0/20:4(5Z,8Z,11Z,14Z)/18:1(11Z)) (SMP0078260); Cardiolipin Biosynthesis CL(18:0/18:0/20:4(5Z,8Z,11Z,14Z)/18:1(9Z)) (SMP0078261); Cardiolipin Biosynthesis CL(18:0/18:0/20:4(5Z,8Z,11Z,14Z)/18:2(9Z,12Z)) (SMP0078262); Cardiolipin Biosynthesis CL(18:0/18:0/20:4(5Z,8Z,11Z,14Z)/20:4(5Z,8Z,11Z,14Z)) (SMP0078263); Cardiolipin Biosynthesis CL(18:0/18:0/20:4(5Z,8Z,11Z,14Z)/22:5(4Z,7Z,10Z,13Z,16Z)) (SMP0078264); Cardiolipin Biosynthesis CL(18:0/18:0/20:4(5Z,8Z,11Z,14Z)/22:5(7Z,10Z,13Z,16Z,19Z)) (SMP0078265); Cardiolipin Biosynthesis CL(18:0/18:0/20:4(5Z,8Z,11Z,14Z)/22:6(4Z,7Z,10Z,13Z,16Z,19Z)) (SMP0078266); Cardiolipin Biosynthesis CL(18:0/18:0/22:5(4Z,7Z,10Z,13Z,16Z)/16:0) (SMP0078267); Cardiolipin Biosynthesis CL(18:0/18:0/22:5(4Z,7Z,10Z,13Z,16Z)/16:1(9Z)) (SMP0078268); Cardiolipin Biosynthesis CL(18:0/18:0/22:5(4Z,7Z,10Z,13Z,16Z)/18:0) (SMP0078269); Cardiolipin Biosynthesis CL(18:0/18:0/22:5(4Z,7Z,10Z,13Z,16Z)/18:1(11Z)) (SMP0078270); Cardiolipin Biosynthesis CL(18:0/18:0/22:5(4Z,7Z,10Z,13Z,16Z)/18:1(9Z)) (SMP0078271); Cardiolipin Biosynthesis CL(18:0/18:0/22:5(4Z,7Z,10Z,13Z,16Z)/18:2(9Z,12Z)) (SMP0078272); Cardiolipin Biosynthesis CL(18:0/18:0/22:5(4Z,7Z,10Z,13Z,16Z)/20:4(5Z,8Z,11Z,14Z)) (SMP0078273); Cardiolipin Biosynthesis CL(18:0/18:0/22:5(4Z,7Z,10Z,13Z,16Z)/22:5(4Z,7Z,10Z,13Z,16Z)) (SMP0078274); Cardiolipin Biosynthesis CL(18:0/18:0/22:5(4Z,7Z,10Z,13Z,16Z)/22:5(7Z,10Z,13Z,16Z,19Z)) (SMP0078275); Cardiolipin Biosynthesis CL(18:0/18:0/22:5(4Z,7Z,10Z,13Z,16Z)/22:6(4Z,7Z,10Z,13Z,16Z,19Z)) (SMP0078276); Cardiolipin Biosynthesis CL(18:0/18:0/22:5(7Z,10Z,13Z,16Z,19Z)/16:0) (SMP0078277); Cardiolipin Biosynthesis CL(18:0/18:0/22:5(7Z,10Z,13Z,16Z,19Z)/16:1(9Z)) (SMP0078278); Cardiolipin Biosynthesis CL(18:0/18:0/22:5(7Z,10Z,13Z,16Z,19Z)/18:0) (SMP0078279); Cardiolipin Biosynthesis CL(18:0/18:0/22:5(7Z,10Z,13Z,16Z,19Z)/18:1(11Z)) (SMP0078280); Cardiolipin Biosynthesis CL(18:0/18:0/22:5(7Z,10Z,13Z,16Z,19Z)/18:1(9Z)) (SMP0078281); Cardiolipin Biosynthesis CL(18:0/18:0/22:5(7Z,10Z,13Z,16Z,19Z)/18:2(9Z,12Z)) (SMP0078282); Cardiolipin Biosynthesis CL(18:0/18:0/22:5(7Z,10Z,13Z,16Z,19Z)/20:4(5Z,8Z,11Z,14Z)) (SMP0078283); Cardiolipin Biosynthesis CL(18:0/18:0/22:5(7Z,10Z,13Z,16Z,19Z)/22:5(4Z,7Z,10Z,13Z,16Z)) (SMP0078284); Cardiolipin Biosynthesis CL(18:0/18:0/22:5(7Z,10Z,13Z,16Z,19Z)/22:5(7Z,10Z,13Z,16Z,19Z)) (SMP0078285); Cardiolipin Biosynthesis CL(18:0/18:0/22:5(7Z,10Z,13Z,16Z,19Z)/22:6(4Z,7Z,10Z,13Z,16Z,19Z)) (SMP0078286); Cardiolipin Biosynthesis CL(18:0/18:0/22:6(4Z,7Z,10Z,13Z,16Z,19Z)/16:0) (SMP0078287); Cardiolipin Biosynthesis CL(18:0/18:0/22:6(4Z,7Z,10Z,13Z,16Z,19Z)/16:1(9Z)) (SMP0078288); Cardiolipin Biosynthesis CL(18:0/18:0/22:6(4Z,7Z,10Z,13Z,16Z,19Z)/18:0) (SMP0078289); Cardiolipin Biosynthesis CL(18:0/18:0/22:6(4Z,7Z,10Z,13Z,16Z,19Z)/18:1(11Z)) (SMP0078290); Cardiolipin Biosynthesis CL(18:0/18:0/22:6(4Z,7Z,10Z,13Z,16Z,19Z)/18:1(9Z)) (SMP0078291); Cardiolipin Biosynthesis CL(18:0/18:0/22:6(4Z,7Z,10Z,13Z,16Z,19Z)/18:2(9Z,12Z)) (SMP0078292); Cardiolipin Biosynthesis CL(18:0/18:0/22:6(4Z,7Z,10Z,13Z,16Z,19Z)/20:4(5Z,8Z,11Z,14Z)) (SMP0078293); Cardiolipin Biosynthesis CL(18:0/18:0/22:6(4Z,7Z,10Z,13Z,16Z,19Z)/22:5(4Z,7Z,10Z,13Z,16Z)) (SMP0078294); Cardiolipin Biosynthesis CL(18:0/18:0/22:6(4Z,7Z,10Z,13Z,16Z,19Z)/22:5(7Z,10Z,13Z,16Z,19Z)) (SMP0078295); Cardiolipin Biosynthesis CL(18:0/18:0/22:6(4Z,7Z,10Z,13Z,16Z,19Z)/22:6(4Z,7Z,10Z,13Z,16Z,19Z)) (SMP0078296); Cardiolipin Biosynthesis CL(18:0/18:1(11Z)/16:1(9Z)/16:1(9Z)) (SMP0078297); Cardiolipin Biosynthesis CL(18:0/18:1(11Z)/16:1(9Z)/18:0) (SMP0078298); Cardiolipin Biosynthesis CL(18:0/18:1(11Z)/16:1(9Z)/18:1(11Z)) (SMP0078299); Cardiolipin Biosynthesis CL(18:0/18:1(11Z)/16:1(9Z)/18:1(9Z)) (SMP0078300); Cardiolipin Biosynthesis CL(18:0/18:1(11Z)/18:0/18:1(11Z)) (SMP0078301); Cardiolipin Biosynthesis CL(18:0/18:1(11Z)/18:0/18:1(9Z)) (SMP0078302); Cardiolipin Biosynthesis CL(18:0/18:1(11Z)/18:0/18:2(9Z,12Z)) (SMP0078303); Cardiolipin Biosynthesis CL(18:0/18:1(11Z)/18:0/20:4(5Z,8Z,11Z,14Z)) (SMP0078304); Cardiolipin Biosynthesis CL(18:0/18:1(11Z)/18:0/22:5(4Z,7Z,10Z,13Z,16Z)) (SMP0078305); Cardiolipin Biosynthesis CL(18:0/18:1(11Z)/18:0/22:5(7Z,10Z,13Z,16Z,19Z)) (SMP0078306); Cardiolipin Biosynthesis CL(18:0/18:1(11Z)/18:0/22:6(4Z,7Z,10Z,13Z,16Z,19Z)) (SMP0078307); Cardiolipin Biosynthesis CL(18:0/18:1(11Z)/18:1(11Z)/16:0) (SMP0078308); Cardiolipin Biosynthesis CL(18:0/18:1(11Z)/18:1(11Z)/16:1(9Z)) (SMP0078309); Cardiolipin Biosynthesis CL(18:0/18:1(11Z)/18:1(11Z)/18:0) (SMP0078310); Cardiolipin Biosynthesis CL(18:0/18:1(11Z)/18:1(11Z)/18:1(11Z)) (SMP0078311)